Pathway figure: Interactors of IQGAP3
Paper: IQGAP3, the overlooked oncogenic twin of IQGAP1: mapping its interactome and functional roles across cellular signaling and cancer. Samudrajit Basu, et al. Cell Commun Signal. 2026;24(NA). PMC13273963, F3
Automatic matches of the figure's words to Homo sapiens gene names (unchecked): CTNNB1, IQGAP3, CDC42, RAC1, PAK6, ANLN, MMS19, RAD17, ATM, ATR

Caption: Interactors of IQGAP3. IQGAP3 interacts with multiple signaling molecules including RAS, ERK, CDC42, RAC1, PAK6, GLI1, and Rad17 to regulate cell proliferation, migration, cytokinesis, DNA repair, and radioresistance. It promotes RAS–ERK and PI3K–AKT signaling to enhance cell proliferation, activates ATM/Chk2–ATR/Chk1 pathways for DNA repair, and regulates CDC42-mediated motility for cell migration. IQGAP3 also contributes to neuronal and auditory system development, cytokinesis, and stem cell maintenance, thereby enhancing cancer stemness and tumor progression. (Created in https://BioRender.com)
